Reaction: 1-octadec-9-enoyl-sn-glycerol 3-phosphate (MNXM145555) + Triacylglycerol (18:1(11Z)/18:1(9Z)/16:0) (MNXM728758) = 1,2-Diacyl-sn-glycerol (1-(11Z)-octadecenoyl,2-(9Z)-octadecenoyl, 18:1(11Z)/18:1(9Z)) (MNXM145566) + 1-(9Z)-octadecenoyl,2-hexadecanoyl-sn-glycerol 3-phosphate (MNXM145698)
Not balanced or not checked.

The same reaction in each source database:
- ModelSEED: 1,2-Diacyl-sn-glycerol (1-(11Z)-octadecenoyl,2-(9Z)-octadecenoyl, 18:1(11Z)/18:1(9Z)) + 1-(9Z)-octadecenoyl,2-hexadecanoyl-sn-glycerol 3-phosphate = 1-octadec-9-enoyl-sn-glycerol 3-phosphate + Triacylglycerol (18:1(11Z)/18:1(9Z)/16:0)

Names: phospholipid: diacylglycerol acyltransferase (16:0); R_PLDAGAT18111Z1819Z1602

Source identifiers: ModelSEED rxn35058
MetaNetX MNXR180816
